TMEM33: innate immunity interactions
Curated in InnateDB. Organism: Homo sapiens.

- ADRB2 physically associates with TMEM33 (physical association). coimmunoprecipitation, epithelial cell, embryonic kidney cell line, PMID 23798571